(15S)-hydroperoxy-(5Z,8Z,11Z,13E)-eicosatetraenoate = (13S)-hydroxy-(14S,15S)-epoxy-(5Z,8Z,11Z)-eicosatrienoate
Rhea reaction RHEA:53400

Left side:
- (15S)-hydroperoxy-(5Z,8Z,11Z,13E)-eicosatetraenoate [15(S)-HPETE(1−)]: CHEBI:57446; formula C20H31O4, charge -1; SMILES CCCCC[C@@H](/C=C/C=C\C/C=C\C/C=C\CCCC(=O)[O-])OO
Right side:
- (13S)-hydroxy-(14S,15S)-epoxy-(5Z,8Z,11Z)-eicosatrienoate [(13S)-hydroxy-(14S,15S)-epoxy-(5Z,8Z,11Z)-icosatrienoate]: CHEBI:137320; formula C20H31O4, charge -1; SMILES CCCCC[C@@H]1O[C@H]1[C@@H](O)/C=C\C/C=C\C/C=C\CCCC(=O)[O-]
Reaction SMILES (left to right): CCCCC[C@@H](/C=C/C=C\C/C=C\C/C=C\CCCC(=O)[O-])OO>>CCCCC[C@@H]1O[C@H]1[C@@H](O)/C=C\C/C=C\C/C=C\CCCC(=O)[O-]
Status: approved, chemically balanced.
Gene Ontology function: GO:0106255 hydroperoxy icosatetraenoate isomerase activity
Specific form of: a hydroperoxyeicosatetraenoate = a hydroxy-epoxy-eicosatetraenoate (RHEA:55560)

Enzymes curated in Swiss-Prot (1 proteins, 1 organisms):
- Homo sapiens (Human): CYP2J2, Cytochrome P450 2J2 (P51589; physiological direction left-to-right; experimental; PMID:19737933)

Literature: PMID:19737933, PMID:8555216
